The Putative Cholesterol Transporter (Start1) Family (TC 9.B.64)

Transporter Classification Database family. Class 9: Incompletely Characterized Transport Systems; subclass 9.B: Putative transport proteins.

MLN64 (metastatic lymph node 64) and MENTHO (MLN64 N-terminal homologue) are two late-endosomal proteins that share a conserved region of four TMSs with three short intervening loops called the MENTAL domain (MLN64 N-terminal domain) (Alpy and Tomasetto 2006). This domain mediates MLN64 and MENTHO homo- and hetero-interactions, targets both proteins to late endosomes and binds cholesterol in vivo. In addition to the MENTAL domain, MLN64 contains a cholesterol-specific START domain [StAR (steroidogenic acute regulatory protein)-related lipid transfer domain]. The START domain is a protein module of approx. 210 residues that binds lipids, including sterols, and is present in 15 distinct proteins in mammals. They may function in cholesterol transport. The MENTAL domain might serve to maintain cholesterol at the membrane of late endosomes prior to its shuttle to cytoplasmic acceptor(s) through the START domain (Alpy and Tomasetto 2006).

The human metastatic lymph node 64 (MLN64) protein is a 4 TMS protein, where residues 52-170 in this 445 aa protein are transmembrane. The Drosophila melanogaster Start1 protein is a homologous 4 TMS protein where residues 62-183 in this 583 aa protein are transmembrane. Roth et al. (2004) proposed that Start1 is a cholesterol transporter.MLN64 transport to the late endosome is regulated by binding to the 14-3-3 protein (TC# 8.A.98.1.1)via a non-canonical binding site (Liapis et al. 2012). Steroid hormone biosynthesis in mitochondria has been reviewed (Miller 2013).

The two proteins, Start1 and MLN64, are homologous to the vertebrate cholesterol-binding steroid acute regulatory protein (STAR)-related lipid transfer domain (START). MLN64 is somehow involved in cholesterol trafficking and/or steroid synthesis. Roth et al. (2004) suggested that Start1 plays a role in the regulation of ecdysteroid synthesis, and expression of Start1 depends on ecdysone. These authors suggested that Start1 is a cholesterol transporter since ecdysteroid is synthesized from cholesterol. Another group, Kennedy et al. 2014 showed that MLN64, mediates endosomal cholesterol transport to mitochondria.

START domains are ~210 aa lipid binding domains implicated in intracellular lipid transport, lipid metabolism and cell signaling (Soccio and Breslow, 2003). The human and mouse genomes have 15 genes encoding START domains. The x-ray structures of three such proteins have been solved (see Soccio and Breslow, 2003 for a review).